SynGO synapse annotation of Snap29
GO-CAM causal activity model. Organism: Rattus norvegicus.
Rationale: Fig 1: SNAP-29 was associated with synaptosomal membranes, it was present predominantly in the synaptic vesicle fraction and to a lesser extent in the plasma membrane fraction. Isolated synaptic vesicles by using anti-synaptotagmin-1-conjugated Sepharose beads showed prominent staining for SNAP29. Fig 2: SNAP-29 and synaptophysin, a marker for synaptic vesicles, were to a large extent colocalized along the entire processes of hippocampal neurons.. Experimental description: M&M: Rat brain synaptosomes

Annotated activities:
1. activity of Snap29 [PMID 11707603]
   occurs in: synaptic vesicle (part of superior cervical ganglion) [PMID 11707603]

Gene products: Snap29